Organism: Bacillus subtilis 168
Source: SubtiWiki

Genes in order:
1. yrkK (BSU_26480): unknown
2. yrkL (BSU_26470): unknown

Operon: yrkK to yrkL operon
